Organism: Homo sapiens

Regulation collected from pathway and interaction resources:
- POU5F1 (POU domain, class 5, transcription factor 1) induces transcription of [this gene product] [ENCODE, TransmiR; PMID 18710938, 18725401, 21151097]
- SOX2 (Transcription factor SOX-2) induces transcription of [this gene product] [TransmiR; PMID 18710938, 18725401]
- JMJD1C (Jumonji domain-containing protein 1C) induces transcription of [this gene product] [TransmiR; PMID 24318875]
- NANOG (Homeobox protein NANOG) induces transcription of [this gene product] [TransmiR; PMID 24040406]
- PTEN (Phosphatidylinositol 3,4,5-trisphosphate 3-phosphatase and dual-specificity protein phosphatase PTEN) induces transcription of [this gene product] [TransmiR; PMID 20388916]
- RARA (Retinoic acid receptor alpha) induces transcription of [this gene product] [TransmiR; PMID 25040912]
- SMAD1 (SMAD family member 1) represses transcription of [this gene product] [TransmiR; PMID 22988237]
- SMAD4 (SMAD family member 4) represses transcription of [this gene product] [TransmiR; PMID 22988237]
- ZFP42 (Zinc finger protein 42 homolog) induces transcription of [this gene product] [TransmiR; PMID 18725401]

Target: hsa-miR-302b-5p
Identifier: MIMAT0000714